Simplified diagram of Kynurenine pathway: during neuroinflammation, 95% of the dietary tryptophan is metabolized along the KP within the brain
The Involvement of Neuroinflammation and Kynurenine Pathway in Parkinson's Disease. Anna Zinger, et al. Parkinsons Dis. 2011;2011:716859. PMC3109408, F2

Simplified diagram of Kynurenine pathway: during neuroinflammation, 95% of the dietary tryptophan is metabolized along the KP within the brain. The remaining 5% serves as a precursor to the synthesis of the neurotransmitter serotonin. IDO catalyses the initial and rate-limiting step in the degradation of tryptophan through KP that ultimately leads to the production of nicotinamide.

Text mining of the figure suggests these Homo sapiens genes: KMO, ACMSD, QPRT
Text mining of the figure suggests these Mus musculus genes: Kmo, Acmsd, Qprt
